LILRA3 (Homo sapiens): relations recorded in Comparative Toxicogenomics Database

LILRA3 is affected by aflatoxin B1 [PMID 27153756]; all-trans-retinoic acid [PMID 15498508]; benzo[a]pyrene [PMID 27901495]; beta-naphthoflavone [PMID 32858204]; bisphenol A [PMID 31601247]; diazinon [PMID 22964155]; fulvestrant [PMID 31601247]; methotrexate [PMID 24449571]; ozone [PMID 23033980]; tamibarotene [PMID 15498508].